MNXR205048: reaction in the MetaNetX namespace

Reaction: H(+) [side 1] + ADP [side 1] + (5Z,8Z,11Z)-eicosatrienoate [side 2] + phosphate [side 1] = ATP [side 1] + (5Z,8Z,11Z)-eicosatrienoate [side 1] + H2O [side 1]
Mass and charge balanced. Transport between compartments.

The same reaction in each source database:
- VMH HMR_0307: Water [cytosol] + ATP [cytosol] + 5Z,8Z,11Z-Eicosatrienoic Acid [cytosol] => h [cytosol] + ADP [cytosol] + hydrogenphosphate [cytosol] + 5Z,8Z,11Z-Eicosatrienoic Acid [extracellular]
